(Glc)3 (Asn)1
KEGG glycan G10855

[Properties]
Mass: 486.4 (Asn)
Composition: (Glc)3 (Asn)1

[Cross-references]
CCSD
GlyTouCan: G45557SY
JCGGDB: JCGG-STR028537
